1-acyl-sn-glycero-3-phospho-(1'-sn-glycerol)

SwissLipids class SLM:000000381.
Abbreviation: LPG
Synonyms: Lysophosphatidylglycerol
Parent class: 1-acylglycero-3-phospho-(1'-glycerol)
Formula: C7H13O9PR
SMILES: OC[C@H](O)COP([O-])(=O)OC[C@H](O)COC([*])=O
ChEBI: CHEBI:64840
Lipid structures in the class: 84
PMIDs: 16864775, 19075029

Fatty acyl-CoA + 1-acyl-sn-glycero-3-phospho-(1'-sn-glycerol) => 1,2-diacyl-sn-glycero-3-phospho-(1'-sn-glycerol) + CoA (RHEA:33204), catalysed by LCLAT1 (Homo sapiens), GPAM (Homo sapiens)
1-acyl-sn-glycero-3-phospho-(1'-sn-glycerol) + (9Z)-octadecenoyl-CoA => CoA + 1-acyl-2-oleoyl-sn-glycero-3-phosphatidylglycerol (RHEA:37620), catalysed by LCLAT1 (Homo sapiens)
hexadecanoyl-CoA + 1-acyl-sn-glycero-3-phospho-(1'-sn-glycerol) => 1-acyl-2-hexadecanoyl-sn-glycero-3-phospho-(1'-sn-glycerol) + CoA (RHEA:37808), catalysed by Lpcat1 (Rattus norvegicus)
Proteins acting on it or on its members in Homo sapiens (Human): LCLAT1 (Lysocardiolipin acyltransferase 1), GPAM (Glycerol-3-phosphate acyltransferase 1, mitochondrial)
Proteins acting on it or on its members in Rattus norvegicus (Rat): Lpcat1 (Lysophosphatidylcholine acyltransferase 1)